CTNNBL1
Organism: Homo sapiens

Complexes listed under this subunit:
1. CTNNBL1 x2 [PDB; PDB:4mfv]